Compound: Phenanthrene
KEGG compound C11422
Also called: Phenanthracene

[Properties]
* Formula: C14H10
* Exact mass: 178.0783
* Mol weight: 178.23

[Reactions]
* Phenanthrene + Oxygen + NADH + H+ <=> Phenanthrene-9,10-oxide + H2O + NAD+ (R05653, EC 1.14.13.-)
* Phenanthrene + Oxygen + NADH + H+ <=> Phenanthrene-1,2-oxide + H2O + NAD+ (R05654, EC 1.14.13.-)
* Phenanthrene + Oxygen + NADH + H+ <=> 1-Phenanthrol + H2O + NAD+ (R05655, EC 1.14.13.-)
* Phenanthrene + NADH + H+ + Oxygen <=> (+)-cis-3,4-Dihydrophenanthrene-3,4-diol + NAD+ (R05843, EC 1.13.11.-)

[Pathways]
* Polycyclic aromatic hydrocarbon degradation (map00624)
* Metabolic pathways (map01100)
* Microbial metabolism in diverse environments (map01120)
* Degradation of aromatic compounds (map01220)

[Cross-references]
* CAS: 85-01-8
* PubChem: 13596
* ChEBI: 28851
* PDB-CCD: PEY[PDBj]
* J-GLOBAL: J3.885G
